STM_v1_0: Tyrosine Tryptophan and Phenylalanine Metabolism
Organism: Salmonella enterica subsp. enterica serovar Typhimurium str. LT2
21 reactions and 25 genes.

- D-Erythrose 4-phosphate + H2O + Phosphoenolpyruvate => 2-Dehydro-3-deoxy-D-arabino-heptonate 7-phosphate + Phosphate in the cytosol. 3-deoxy-D-arabino-heptulosonate 7-phosphate synthetase (EC 2.5.1.54), encoded by aroF or aroG or aroH.
- 2-Dehydro-3-deoxy-D-arabino-heptonate 7-phosphate => 3-Dehydroquinate + Phosphate in the cytosol. 3-dehydroquinate synthase (EC 4.2.3.4), encoded by aroB.
- 3-Dehydroquinate => 3-Dehydroshikimate + H2O in the cytosol. 3-dehydroquinate dehydratase, irreversible (EC 4.2.1.10), encoded by aroD.
- 3-Dehydroshikimate + H+ + NADPH <=> NADP+ + Shikimate in the cytosol. Shikimate dehydrogenase (EC 1.1.1.25, 1.1.1.282), encoded by ydiB or aroE or STM3859.
- ATP + Shikimate => ADP + H+ + Shikimate 5-phosphate in the cytosol. Shikimate kinase (EC 2.7.1.71), encoded by aroK or aroL.
- Phosphoenolpyruvate + Shikimate 5-phosphate <=> 5-O-(1-Carboxyvinyl)-3-phosphoshikimate + Phosphate in the cytosol. 3-phosphoshikimate 1-carboxyvinyltransferase (EC 2.5.1.19), encoded by aroA.
- 5-O-(1-Carboxyvinyl)-3-phosphoshikimate => Chorismate + Phosphate in the cytosol. Chorismate synthase (EC 4.2.3.5), encoded by aroC.
- Chorismate + L-Glutamine => Anthranilate + L-Glutamate + H+ + Pyruvate in the cytosol. Anthranilate synthase (EC 4.1.3.27), encoded by trpD and trpE.
- Anthranilate + 5-Phospho-alpha-D-ribose 1-diphosphate => Diphosphate + N-(5-Phospho-D-ribosyl)anthranilate in the cytosol. Anthranilate phosphoribosyltransferase (EC 2.4.2.18), encoded by trpD.
- N-(5-Phospho-D-ribosyl)anthranilate => 1-(2-Carboxyphenylamino)-1-deoxy-D-ribulose 5-phosphate in the cytosol. Phosphoribosylanthranilate isomerase (irreversible) (EC 5.3.1.24), encoded by trpC.
- 1-(2-Carboxyphenylamino)-1-deoxy-D-ribulose 5-phosphate + H+ => C'-(3-Indolyl)-glycerol 3-phosphate + CO2 + H2O in the cytosol. Indole-3-glycerol-phosphate synthase (EC 4.1.1.48), encoded by trpC.
- C'-(3-Indolyl)-glycerol 3-phosphate + L-Serine => Glyceraldehyde 3-phosphate + H2O + L-Tryptophan in the cytosol. Tryptophan synthase (indoleglycerol phosphate) (EC 4.2.1.20), encoded by trpA and trpB.
- C'-(3-Indolyl)-glycerol 3-phosphate => Glyceraldehyde 3-phosphate + Indole in the cytosol. Tryptophan synthase (indoleglycerol phosphate) (EC 4.1.2.8, 4.2.1.20), encoded by trpA and trpB.
- Indole + L-Serine => H2O + L-Tryptophan in the cytosol. Tryptophan synthase (indole) (EC 4.2.1.122, 4.2.1.20), encoded by trpA and trpB.
- Acetyl-CoA + Anthranilate => N-Acetylanthranilate + CoA in the cytosol. Acetyl-CoA:anthranilate acetyltransferase, encoded by nhoA.
- 2-Oxoglutarate + L-Phenylalanine <=> L-Glutamate + Phenylpyruvate in the cytosol. Phenylalanine transaminase (EC 2.6.1.57, 2.6.1.5, 2.6.1.9, 2.6.1.1), encoded by ilvE or aspC or tyrB.
- 2-Oxoglutarate + L-Tyrosine <=> 3-(4-Hydroxyphenyl)pyruvate + L-Glutamate in the cytosol. Tyrosine transaminase (EC 2.6.1.57, 2.6.1.5, 2.6.1.9, 2.6.1.1), encoded by tyrB or aspC.
- Chorismate => Prephenate in the cytosol. Chorismate mutase (EC 5.4.99.5), encoded by pheA or tyrA or STM1269.
- NAD+ + Prephenate => 3-(4-Hydroxyphenyl)pyruvate + CO2 + NADH in the cytosol. Prephenate dehydrogenase (EC 1.3.1.12), encoded by tyrA.
- H+ + Prephenate => CO2 + H2O + Phenylpyruvate in the cytosol. Prephenate dehydratase (EC 4.2.1.91, 4.2.1.51), encoded by pheA.
- H2O + Phosphotyrosine => Phosphate + L-Tyrosine in the periplasm. Phospho-L-tyrosine phosphatase (periplasmic), encoded by aphA.